# Samidin
KEGG compound C09310

Properties
  Formula: C21H22O7
  Exact mass: 386.1366
  Mol weight: 386.39

Classification
  Phytochemical compounds > Phenylpropanoids > Coumarins > Coumarins

Cross-references
  CAS: 477-33-8
  PubChem: 11501
  KNApSAcK: C00002497
  NIKKAJI: J12.324B
